MAP4K3 (Homo sapiens): relations recorded in HumanCyc
These relations were computed from reaction records, so a cited paper may support only one of the underlying steps.

MAP4K3 catalyses a step that follows the step catalysed by OGA [PMID 11788610].